superpathway of methionine biosynthesis

Organism: Saccharomyces cerevisiae S288C
Source: YeastPathways SGD 22.5

Identifier: PWY3O-954
Pathway class: L-methionine Biosynthesis
Sub-pathways: methionine biosynthesis; L-homoserine biosynthesis; L-homocysteine biosynthesis
Linked pathways: hydrogen sulfide -> sulfate assimilation pathway; a 5-methyltetrahydrofolate -> superpathway of tetrahydrofolate biosynthesis and salvage
References: PMID 9409150, 16700064

Summary:
Aspartate, inorganic sulfur, and a methyl group from one-carbon metabolism can be used by S. cerevisiae cells to synthesize methionine de novo. Here, the four-carbon chain of methionine comes from aspartate, which undergoes a three-step conversion to homoserine followed by acetylation to O-acetylhomoserine. The sulfur of methionine is acquired from inorganic sulfate, which is reduced to sulfide via the sulfate assimilation pathway and incorporated into the carbon chain of O-acetyl-L-homoserine to form homocysteine. To synthesize methionine, homocysteine receives a methyl group from 5-methyltetrahydrofolate (5-methyl-THF) in a reaction catalyzed by methionine synthase (Met6p). 5-methyl-THF is a folate coenzyme that exists in both monoglutamated and polyglutamated forms, however only the latter can be used by Met6p as the methyl donor for this reaction.

In addition to inorganic sulfur, cysteine can also be used as a sulfur source for methionine biosynthesis in S. cerevisiae. This occurs through the transsulfuration pathway, where cysteine reacts with O-acetylhomoserine to form cystathionine. Cleavage of cystathionine produces homocysteine, which can undergo conversion to methionine or reverse-transsulfuration to regenerate cysteine. The transsulfuration pathway enables S. cerevisiae to exchange sulfur between methionine, homocysteine, and cysteine.

References: [PMID 9409150][PMID 16700064]

Reaction steps:
[L-homoserine biosynthesis]
1. L-aspartate + ATP => L-aspartyl-4-phosphate + ADP (EC 2.7.2.4; ASPARTATEKIN-RXN)
   enzyme: aspartate kinase, encoded by HOM3 (YER052C)
2. L-aspartyl-4-phosphate + NADPH + H+ <=> NADP+ + phosphate + L-aspartate-semialdehyde (EC 1.2.1.11; ASPARTATE-SEMIALDEHYDE-DEHYDROGENASE-RXN)
   enzyme: aspartic beta semi-aldehyde dehydrogenase, encoded by HOM2 (YDR158W)
3. L-aspartate-semialdehyde + NAD(P)H + H+ => L-homoserine + NAD(P)+ (EC 1.1.1.3; HOMOSERDEHYDROG-RXN)
   enzyme: homoserine dehydrogenase, encoded by HOM6 (YJR139C)
[L-homocysteine biosynthesis]
4. L-homoserine + acetyl-CoA <=> O-acetyl-L-homoserine + coenzyme A (EC 2.3.1.31; HOMOSERINE-O-ACETYLTRANSFERASE-RXN)
   enzyme: homoserine O-acetyltransferase, encoded by MET2 (YNL277W); inhibited by O-phospho-L-homoserine, penicillamine, S-adenosyl-L-methionine, L-cysteine, O-acetyl-L-serine, O-succinyl-L-homoserine, S-adenosyl-L-homocysteine, L-homocysteine, O-acetyl-L-homoserine; evidence: experimental, PMID 3301801. Note: Homoserine O-acetyltransferase catalyzes the synthesis of O-acetylhomoserine, a prerequisite for the formation of homocysteine. [PMID 9409150, 3301801]  The enzyme showed substrate specificity for L-homoserine. D-Homoserine, L-serine, D-serine, L-threonine, and L-hydroxyproline at 10 mM did not serve as substrates. Succinyl-CoA was not a substrate. No inhibition was found by carbonyl reagents, metal ions, or nucleotides tested. [PMID 3301801]
5. O-acetyl-L-homoserine + hydrogen sulfide <=> H+ + L-homocysteine + acetate (EC 2.5.1.49; ACETYLHOMOSER-CYS-RXN)
   enzyme: O-acetylhomoserine sulfhydrylase, encoded by MET17 (YLR303W); cofactors: pyridoxal 5'-phosphate; inhibited by L-homoserine (competitive), L-penicillamine, phenylhydrazine, L-methionine (competitive), O-succinyl-L-homoserine (competitive), semicarbazide, hydroxylamine; Km O-acetyl-L-homoserine 8700 µM; evidence: experimental, PMID 7765825. Note: This is the last committed step of the sulfate assimilation pathway. O-Acetylhomoserine sulfhydrylase catalyzes the incorporation of sulfide into a carbon chain. The enzyme also has O-acetylserine sulfhydrylase activity. [PMID 9409150, 3309562, 795807, 795806]
[methionine biosynthesis]
6. 5-methyltetrahydropteroyl tri-L-glutamate + L-homocysteine <=> L-methionine + tetrahydropteroyl tri-L-glutamate (EC 2.1.1.14; HOMOCYSMET-RXN)
   enzyme: 5-methyltetrahydropteroyltriglutamate—homocysteine S-methyltransferase, encoded by MET6 (YER091C); evidence: experimental, PMID 3542720. Note: Homocysteine methyltransferase catalyzes the synthesis of methionine. [PMID 9409150]   It has been shown that Saccharomyces cerevisiae does not require cobalamin (vitamin B12) for growth, suggesting the use of cobalamin-independent methionine synthase (homocysteine methyltransferase) [PMID 9003798] and reviewed in [PMID 9409150].
   follows step 7
7. reaction without a stored equation (RXN3O-22)

Genes (7): HOM3, HOM2, HOM6, MET2, MET17, MET6, MET7
